Alternate Carbon Metabolism in Escherichia coli IAI39
Subsystem of iECIAI39_1322, a genome-scale metabolic model of Escherichia coli IAI39. It holds 182 reactions and 160 genes.

1. 3-hydroxycinnamate hydroxylase, EC 1.14.13.127
   3-hydroxycinnamic acid + H+ + NADH + O2 -> 2,3-dihydroxicinnamic acid + H2O + NAD+  (cytosol)
   Genes: mhpA

2. 2,3-dihydroxycinnamate 1,2-dioxygenase, EC 1.13.11.16
   2,3-dihydroxicinnamic acid + O2 -> H+ + 2-hydroxy-6-ketononatrienedioate  (cytosol)
   Genes: mhpB

3. 2-hydroxy-6-ketononotrienedioate hydrolase, EC 3.7.1.14
   H2O + 2-hydroxy-6-ketononatrienedioate -> Fumarate + H+ + 2-Oxopent-4-enoate  (cytosol)
   Genes: mhpC

4. 2-oxopent-4-enoate hydratase, EC 4.2.1.80
   H2O + 2-Oxopent-4-enoate -> 4-Hydroxy-2-oxopentanoate  (cytosol)
   Genes: mhpD

5. 4-hydroxy-2-oxopentanoate aldolase, EC 4.1.3.39, 4.1.2.n4
   4-Hydroxy-2-oxopentanoate -> Acetaldehyde + Pyruvate  (cytosol)
   Genes: mhpE

6. Aldehyde dehydrogenase (acetaldehyde, NAD), EC 1.2.1.3, 1.2.1.5
   Acetaldehyde + H2O + NAD+ -> Acetate + 2 H+ + NADH  (cytosol)
   Genes: puuC

7. Aldehyde dehydrogenase (acetaldehyde, NADP), EC 1.2.1.4, 1.2.1.-, 1.2.1.5
   Acetaldehyde + H2O + NADP+ -> Acetate + 2 H+ + NADPH  (cytosol)
   Genes: aldB

8. 2-dehydro-3-deoxy-6-phosphogalactonate aldolase, EC 4.1.2.21, 4.1.2.55
   2-Dehydro-3-deoxy-D-galactonate 6-phosphate <-> Glyceraldehyde 3-phosphate + Pyruvate  (cytosol)
   Genes: dgoA

9. Tagatose-bisphosphate aldolase, EC 4.1.2.40
   D-Tagatose 1,6-biphosphate <-> Dihydroxyacetone phosphate + Glyceraldehyde 3-phosphate  (cytosol)
   Genes: (kbaZ and kbaY) or (gatZ and gatY)

10. L-fuculose 1-phosphate aldolase, EC 4.1.2.17
   L-Fuculose 1-phosphate <-> Dihydroxyacetone phosphate + L-Lactaldehyde  (cytosol)
   Genes: fucA

11. Glycerol-3-phosphate dehydrogenase (NADP), EC 1.1.1.94
   Glycerol 3-phosphate + NADP+ <-> Dihydroxyacetone phosphate + H+ + NADPH  (cytosol)
   Genes: gpsA

12. Rhamnulose-1-phosphate aldolase, EC 4.1.2.19
   L-Rhamnulose 1-phosphate <-> Dihydroxyacetone phosphate + L-Lactaldehyde  (cytosol)
   Genes: rhaD

13. Lacaldehyde reductase (S-propane-1,2-diol forming), EC 1.1.1.77
   H+ + L-Lactaldehyde + NADH <-> (S)-Propane-1,2-diol + NAD+  (cytosol)
   Genes: fucO

14. Methylisocitrate lyase, EC 4.1.3.30
   Methylisocitrate <-> Pyruvate + Succinate  (cytosol)
   Genes: prpB

15. Propanoyl-CoA: succinate CoA-transferase, EC 2.8.3.1
   Propanoyl-CoA + Succinate -> Propionate (n-C3:0) + Succinyl-CoA  (cytosol)
   Genes: ygfH

16. Acetate-CoA ligase (ADP-forming), EC 6.2.1.13
   ATP + CoA + Propionate (n-C3:0) -> ADP + Phosphate + Propanoyl-CoA  (cytosol)
   Genes: acs

17. 2-methylcitrate synthase, EC 2.3.3.5
   H2O + Oxaloacetate + Propanoyl-CoA -> 2-Methylcitrate + CoA + H+  (cytosol)
   Genes: prpC

18. 2-methylcitrate dehydratase, EC 4.2.1.79
   2-Methylcitrate -> Cis-2-Methylaconitate + H2O  (cytosol)
   Genes: prpD

19. 2-methylisocitrate dehydratase, EC 4.2.1.99
   Cis-2-Methylaconitate + H2O <-> Methylisocitrate  (cytosol)
   Genes: acnB

20. Phosphate acetyltransferase, EC 2.3.1.8, 2.3.1.222
   Phosphate + Propanoyl-CoA -> CoA + Propanoyl phosphate  (cytosol)
   Genes: pta

21. Propionate kinase, EC 2.7.2.15
   ADP + Propanoyl phosphate <-> ATP + Propionate (n-C3:0)  (cytosol)
   Genes: tdcD

22. Methylmalonyl-CoA mutase
   Succinyl-CoA -> (S)-Methylmalonyl-CoA  (cytosol)
   Genes: yliK

23. Methylmalonyl-CoA decarboxylase, EC 4.1.1.9, 4.1.1.41
   H+ + (S)-Methylmalonyl-CoA -> CO2 + Propanoyl-CoA  (cytosol)
   Genes: ygfG

24. Methylmalonyl-CoA mutase, EC 5.4.99.2
   Succinyl-CoA -> (R)-Methylmalonyl-CoA  (cytosol)
   Genes: yliK

25. 3-(3-hydroxy-phenyl)propionate hydroxylase, EC 1.14.13.127
   3-(3-hydroxy-phenyl)propionate + H+ + NADH + O2 -> 3-(2,3-Dihydroxyphenyl)propanoate + H2O + NAD+  (cytosol)
   Genes: mhpA

26. 2,3-dihydroxypheylpropionate 1,2-dioxygenase, EC 1.13.11.16
   3-(2,3-Dihydroxyphenyl)propanoate + O2 -> H+ + 2-Hydroxy-6-oxonona-2,4-diene-1,9-dioate  (cytosol)
   Genes: mhpB

27. 2-hydroxy-6-ketonona-2,4-dienedioic acid hydrolase, EC 3.7.1.14
   H2O + 2-Hydroxy-6-oxonona-2,4-diene-1,9-dioate -> H+ + 2-Oxopent-4-enoate + Succinate  (cytosol)
   Genes: mhpC

28. Alpha-amylase
   1,4-alpha-D-glucan -> Maltohexaose  (cytosol)
   Genes: amyA

29. Amylomaltase (maltohexaose), EC 2.4.1.25
   Maltose + Maltohexaose -> D-Glucose + Maltoheptaose  (cytosol)
   Genes: malQ

30. D-glucose O-acetyltransferase, EC 2.3.1.79
   Acetyl-CoA + D-Glucose <-> 6-Acetyl-D-glucose + CoA  (cytosol)
   Genes: maa

31. Xylose isomerase, EC 5.3.1.5
   D-Glucose <-> D-Fructose  (cytosol)
   Genes: xylA

32. Hexokinase (D-fructose:ATP), EC 2.7.1.1, 2.7.1.4
   ATP + D-Fructose -> ADP + D-Fructose 6-phosphate + H+  (cytosol)
   Genes: mak

33. Allulose 6-phosphate epimerase, EC 5.1.3.-
   Allulose 6-phosphate <-> D-Fructose 6-phosphate  (cytosol)
   Genes: alsE

34. D-fructose 6-phosphate phosphatase
   D-Fructose 6-phosphate + H2O -> D-Fructose + Phosphate  (cytosol)
   Genes: ybiV

35. Mannitol-1-phosphate 5-dehydrogenase, EC 1.1.1.17
   D-Mannitol 1-phosphate + NAD+ <-> D-Fructose 6-phosphate + H+ + NADH  (cytosol)
   Genes: mtlD

36. Mannose-6-phosphate isomerase, EC 5.3.1.8
   D-Mannose 6-phosphate <-> D-Fructose 6-phosphate  (cytosol)
   Genes: manA

37. Sorbitol-6-phosphate dehydrogenase, EC 1.1.1.140
   NAD+ + D-Sorbitol 6-phosphate <-> D-Fructose 6-phosphate + H+ + NADH  (cytosol)
   Genes: srlD

38. Maltodextrin phosphorylase (maltoheptaose), EC 2.4.1.1
   Maltoheptaose + Phosphate <-> D-Glucose 1-phosphate + Maltohexaose  (cytosol)
   Genes: malP

39. Maltodextrin phosphorylase (maltopentaose), EC 2.4.1.1
   Maltopentaose + Phosphate <-> D-Glucose 1-phosphate + Maltotetraose  (cytosol)
   Genes: malP

40. Maltodextrin phosphorylase (maltohexaose), EC 2.4.1.1
   Maltohexaose + Phosphate <-> D-Glucose 1-phosphate + Maltopentaose  (cytosol)
   Genes: malP

41. Phosphoglucomutase, EC 5.4.2.2, 5.4.2.8, 5.4.2.5
   D-Glucose 1-phosphate <-> D-Glucose 6-phosphate  (cytosol)
   Genes: yqaB or pgm

42. Alpha,alpha-trehalose-phosphate synthase (UDP-forming), EC 2.4.1.15
   D-Glucose 6-phosphate + UDPglucose -> H+ + Alpha,alpha'-Trehalose 6-phosphate + UDP  (cytosol)
   Genes: otsA

43. Trehalose-6-phosphate hydrolase, EC 3.2.1.93, 3.2.1.122
   H2O + Alpha,alpha'-Trehalose 6-phosphate -> D-Glucose 6-phosphate + D-Glucose  (cytosol)
   Genes: treC

44. Trehalose-phosphatase, EC 3.1.3.12
   H2O + Alpha,alpha'-Trehalose 6-phosphate -> Phosphate + Trehalose  (cytosol)
   Genes: otsB

45. Alpha,alpha-trehalase, EC 3.2.1.28
   H2O + Trehalose -> 2 D-Glucose  (cytosol)
   Genes: treF

46. UDPglucose--hexose-1-phosphate uridylyltransferase, EC 2.7.7.12
   Alpha-D-Galactose 1-phosphate + UDPglucose <-> D-Glucose 1-phosphate + UDPgalactose  (cytosol)
   Genes: galT

47. UDPglucose 4-epimerase, EC 5.1.3.2
   UDPglucose <-> UDPgalactose  (cytosol)
   Genes: galE

48. Amylomaltase (maltopentaose), EC 2.4.1.25
   Maltose + Maltopentaose -> D-Glucose + Maltohexaose  (cytosol)
   Genes: malQ

49. Maltodextrin glucosidase (maltohexaose), EC 3.2.1.20
   H2O + Maltohexaose -> D-Glucose + Maltopentaose  (cytosol)
   Genes: malZ

50. Maltodextrin glucosidase (maltopentaose), EC 3.2.1.20, 3.2.1.74
   H2O + Maltopentaose -> D-Glucose + Maltotetraose  (cytosol)
   Genes: malZ

51. Amylomaltase (maltotetraose), EC 2.4.1.25
   Maltose + Maltotetraose -> D-Glucose + Maltopentaose  (cytosol)
   Genes: malQ

52. Maltodextrin glucosidase (maltotetraose)
   H2O + Maltotetraose -> D-Glucose + Maltotriose  (cytosol)
   Genes: malZ

53. Amylomaltase (maltotriose), EC 2.4.1.25
   Maltose + Maltotriose -> D-Glucose + Maltotetraose  (cytosol)
   Genes: malQ

54. Maltodextrin glucosidase (maltotriose), EC 3.2.1.20
   H2O + Maltotriose -> D-Glucose + Maltose  (cytosol)
   Genes: malZ

55. Maltose O-acetyltransferase, EC 2.3.1.79
   Acetyl-CoA + Maltose <-> Acetyl-maltose + CoA  (cytosol)
   Genes: maa

56. Maltodextrin glucosidase (maltoheptaose), EC 3.2.1.20
   H2O + Maltoheptaose -> D-Glucose + Maltohexaose  (cytosol)
   Genes: malZ

57. Alpha-amylase (periplasm)
   1,4-alpha-D-glucan -> Maltohexaose  (periplasm)
   Genes: malS

58. Arbutin 6-phosphate glucohydrolase, EC 3.2.1.86
   Arbutin 6-phosphate + H2O -> D-Glucose 6-phosphate + Hydroquinone  (cytosol)
   Genes: bglA

59. Acetyl-CoA:acetoacetyl-CoA transferase, EC 2.8.3.9, 2.8.3.8
   Acetoacetate + Acetyl-CoA -> Acetoacetyl-CoA + Acetate  (cytosol)
   Genes: atoD and atoA

60. N-acetyl-D-galactosamine 1-phosphatase (periplasm), EC 3.1.3.10
   N-Acetyl-D-galactosamine 1-phosphate + H2O -> N-Acetyl-D-galactosamine + Phosphate  (periplasm)

61. N-acetyl-D-glucosamine 1-phosphatase (periplasm), EC 3.1.3.10
   N-Acetyl-D-glucosamine 1-phosphate + H2O -> N-Acetyl-D-glucosamine + Phosphate  (periplasm)

62. N-acetylmuramate 6-phosphate hydrolase, EC 4.2.1.126
   N-acetylmuramate 6-phosphate + H2O -> N-Acetyl-D-glucosamine 6-phosphate + D-Lactate  (cytosol)
   Genes: yfeU

63. N-acetylglucosamine-6-phosphate deacetylase, EC 3.5.1.25
   N-Acetyl-D-glucosamine 6-phosphate + H2O -> Acetate + D-Glucosamine 6-phosphate  (cytosol)
   Genes: nagA

64. Glucosamine-6-phosphate deaminase, EC 3.5.99.6
   D-Glucosamine 6-phosphate + H2O -> D-Fructose 6-phosphate + Ammonium  (cytosol)
   Genes: nagB

65. N-acetylmannosamine 6-phosphate epimerase, EC 5.1.3.9
   N-Acetyl-D-mannosamine 6-phosphate <-> N-Acetyl-D-glucosamine 6-phosphate  (cytosol)
   Genes: nanE

66. Arabinose-5-phosphate isomerase, EC 5.3.1.13
   D-Ribulose 5-phosphate <-> D-Arabinose 5-phosphate  (cytosol)
   Genes: kdsD or gutQ

67. N-Acetylneuraminate lyase, EC 4.1.3.3
   N-Acetylneuraminate -> N-Acetyl-D-mannosamine + Pyruvate  (cytosol)
   Genes: nanA

68. N-acetyl-D-mannosamine kinase, EC 2.7.1.60
   N-Acetyl-D-mannosamine + ATP -> N-Acetyl-D-mannosamine 6-phosphate + ADP + H+  (cytosol)
   Genes: nanK

69. Adenosine hydrolase, EC 3.2.2.8, 3.2.2.7, 3.2.2.1
   Adenosine + H2O -> Adenine + D-Ribose  (cytosol)
   Genes: rihC

70. Ribokinase, EC 2.7.1.15
   ATP + D-Ribose -> ADP + H+ + Alpha-D-Ribose 5-phosphate  (cytosol)
   Genes: rbsK

71. Phosphopentomutase, EC 5.4.2.7, 5.4.2.2
   Alpha-D-Ribose 1-phosphate <-> Alpha-D-Ribose 5-phosphate  (cytosol)
   Genes: yhfW or deoB

72. Ribose 5-phosphate phosphatase
   H2O + Alpha-D-Ribose 5-phosphate -> Phosphate + D-Ribose  (cytosol)
   Genes: ybiV

73. Alcohol dehydrogenase (glycerol), EC 1.1.1.72, 1.1.1.21
   D-Glyceraldehyde + H+ + NADH <-> Glycerol + NAD+  (cytosol)
   Genes: frmA

74. Glycerol dehydrogenase, EC 1.1.1.6
   Glycerol + NAD+ -> Dihydroxyacetone + H+ + NADH  (cytosol)
   Genes: gldA

75. Dihydroxyacetone phosphotransferase, EC 2.7.1.121
   Dihydroxyacetone + Phosphoenolpyruvate -> Dihydroxyacetone phosphate + Pyruvate  (cytosol)
   Genes: dhaK and dhaL and dhaH and ptsH and ptsI

76. Glycerol kinase, EC 2.7.1.30
   ATP + Glycerol -> ADP + Glycerol 3-phosphate + H+  (cytosol)
   Genes: glpK

77. Glycerol-3-phosphatase, EC 3.1.3.2, 3.1.3.21
   Glycerol 3-phosphate + H2O -> Glycerol + Phosphate  (cytosol)
   Genes: ybiV

78. Aldehyde dehydrogenase (propanal, NADP)
   H2O + NADP+ + Propanal -> 2 H+ + NADPH + Propionate (n-C3:0)  (cytosol)
   Genes: aldB

79. Aldehyde dehydrogenase (butanal, NAD)
   Butanal + H2O + NAD+ -> Butyrate (n-C4:0) + 2 H+ + NADH  (cytosol)

80. Acetyl-CoA:butyrate-CoA transferase, EC 2.8.3.8
   Acetyl-CoA + Butyrate (n-C4:0) -> Acetate + Butanoyl-CoA  (cytosol)
   Genes: atoD and atoA

81. Allose kinase, EC 2.7.1.55
   D-Allose + ATP -> ADP + D-Allose 6-phosphate + H+  (cytosol)
   Genes: alsK

82. Allose 6-phosphate isomerase, EC 5.3.1.6
   D-Allose 6-phosphate <-> Allulose 6-phosphate  (cytosol)
   Genes: rpiB

83. L-arabinose isomerase, EC 5.3.1.4, 5.3.1.5
   L-Arabinose <-> L-Ribulose  (cytosol)
   Genes: araA

84. L-ribulokinase (L-ribulose), EC 2.7.1.16
   ATP + L-Ribulose -> ADP + H+ + L-Ribulose 5-phosphate  (cytosol)
   Genes: araB

85. L-ribulose-phosphate 4-epimerase, EC 5.1.3.4
   L-Ribulose 5-phosphate <-> D-Xylulose 5-phosphate  (cytosol)
   Genes: ulaF or sgbE or araD

86. Allantoate amidohydrolase, EC 3.5.3.9
   Allantoate + 2 H2O + 2 H+ -> CO2 + 2 Ammonium + (-)-Ureidoglycolate  (cytosol)
   Genes: allC

87. Ureidoglycolate dehydrogenase, EC 1.1.1.154, 1.1.1.350
   NAD+ + (-)-Ureidoglycolate -> H+ + NADH + Oxalureate  (cytosol)
   Genes: allD

88. Altronate hydrolase, EC 4.2.1.7
   D-Altronate -> 2-Dehydro-3-deoxy-D-gluconate + H2O  (cytosol)
   Genes: uxaA

89. 2-dehydro-3-deoxygluconokinase, EC 2.7.1.45, 2.7.1.178
   2-Dehydro-3-deoxy-D-gluconate + ATP -> 2-Dehydro-3-deoxy-D-gluconate 6-phosphate + ADP + H+  (cytosol)
   Genes: kdgK

90. L-ascorbate 6-phosphate lactonase, EC 3.1.1.-
   L-ascorbate-6-phosphate + H2O -> 3-keto-L-gulonate-6-phosphate + H+  (cytosol)
   Genes: ulaG

91. 3-keto-L-gulonate 6-phosphate decarboxylase, EC 4.1.1.85
   3-keto-L-gulonate-6-phosphate + H+ -> CO2 + L-Xylulose 5-phosphate  (cytosol)
   Genes: ulaD or sgbH

92. L-xylulose 5-phosphate 3-epimerase, EC 5.-.-.-, 5.1.3.22
   L-Xylulose 5-phosphate -> L-Ribulose 5-phosphate  (cytosol)
   Genes: ulaE

93. Cinnamate dioxygenase, EC 1.14.12.19
   Trans-Cinnamate + H+ + NADH + O2 -> Cis-3-(3-carboxyethenyl)-3,5-cyclohexadiene-1,2-diol + NAD+  (cytosol)
   Genes: hcaE and hcaF and hcaC and hcaD

94. 2,3-dihydroxycinnamate dehydrogenase, EC 1.3.1.87
   Cis-3-(3-carboxyethenyl)-3,5-cyclohexadiene-1,2-diol + NAD+ -> 2,3-dihydroxicinnamic acid + H+ + NADH  (cytosol)
   Genes: hcaB

95. Cytidine hydrolase, EC 3.2.2.3, 3.2.2.8
   Cytidine + H2O -> Cytosine + D-Ribose  (cytosol)
   Genes: rihB or rihA or rihC

96. 2,3-diaminopropionate amonnia lyase, EC 4.3.1.15
   2,3-diaminopropionate + H2O -> 2 Ammonium + Pyruvate  (cytosol)
   Genes: ygeX

97. Dihydropteridine reductase, EC 1.5.1.34
   6,7-Dihydropteridine + 3 H+ + NADPH -> NADP+ + 5,6,7,8-tetrahydropteridine  (cytosol)
   Genes: nfnB Closed in the default model.

98. Diacetylchitobiose-6-phosphate hydrolase
   Diacetylchitobiose-6-phosphate + H2O -> N-Acetyl-D-glucosamine 6-phosphate + N-Acetyl-D-glucosamine  (cytosol)
   Genes: chbF

99. Dihydropteridine reductase (NADH), EC 1.5.1.34
   6,7-Dihydropteridine + 3 H+ + NADH -> NAD+ + 5,6,7,8-tetrahydropteridine  (cytosol)
   Genes: nfnB Closed in the default model.

100. 2,5-diketo-D-gluconate reductase
   2,5-diketo-D-gluconate + H+ + NADPH -> 2-Dehydro-L-gulonate + NADP+  (cytosol)
   Genes: dkgB or dkgA

101. 2-Dehydro-L-gulonate reductase to gluconate (NADH)
   2-Dehydro-L-gulonate + H+ + NADH -> D-Gluconate + NAD+  (cytosol)
   Genes: tiaE

102. 5-dehydro-D-gluconate reductase, EC 1.1.1.69
   5-Dehydro-D-gluconate + H+ + NADPH <-> D-Gluconate + NADP+  (cytosol)
   Genes: idnO

103. Gluconokinase, EC 2.7.1.12
   ATP + D-Gluconate -> 6-Phospho-D-gluconate + ADP + H+  (cytosol)
   Genes: idnK or gntK

104. 2-Dehydro-L-gulonate reductase to gluconate (NADPH)
   2-Dehydro-L-gulonate + H+ + NADPH -> D-Gluconate + NADP+  (cytosol)
   Genes: tiaE

105. 2-dehydro-L-gulonate reductase (NADH)
   2-Dehydro-L-gulonate + H+ + NADH -> L-Idonate + NAD+  (cytosol)
   Genes: tiaE

106. L-idonate 5-dehydrogenase, EC 1.1.1.264, 1.1.1.366
   5-Dehydro-D-gluconate + H+ + NADH <-> L-Idonate + NAD+  (cytosol)
   Genes: idnD

107. 2-dehydro-L-gulonate reductase (NADPH)
   2-Dehydro-L-gulonate + H+ + NADPH -> L-Idonate + NADP+  (cytosol)
   Genes: tiaE

108. 2,5-diketo-D-gluconate reductase (NADH)
   2,5-diketo-D-gluconate + H+ + NADH -> 5-Dehydro-D-gluconate + NAD+  (cytosol)
   Genes: tiaE

109. L-indonate 5-dehydrogenase (NADP), EC 1.1.1.264
   5-Dehydro-D-gluconate + H+ + NADPH -> L-Idonate + NADP+  (cytosol)
   Genes: idnD

110. 2,5-diketo-D-gluconate reductase (NADPH), EC 1.1.1.215
   2,5-diketo-D-gluconate + H+ + NADPH -> 5-Dehydro-D-gluconate + NADP+  (cytosol)
   Genes: tiaE

111. 2,3 dioxo-L-gulonate reductase, EC 1.1.1.130
   2,3-Dioxo-L-gulonate + H+ + NADH -> 3-Dehydro-L-gulonate + NAD+  (cytosol)
   Genes: yiaK

112. 3-keto-L-gulonate kinase, EC 2.7.1.53
   3-Dehydro-L-gulonate + ATP -> 3-keto-L-gulonate-6-phosphate + ADP + H+  (cytosol)
   Genes: lyxK

113. D(-)-tartrate dehydratase, EC 4.2.1.81
   D-tartrate -> H2O + Oxaloacetate  (cytosol)
   Genes: fumA

114. L-fucose isomerase, EC 5.3.1.3
   L-Fucose <-> L-fuculose  (cytosol)
   Genes: fucI

115. L-fuculokinase, EC 2.7.1.51
   ATP + L-fuculose -> ADP + L-Fuculose 1-phosphate + H+  (cytosol)
   Genes: fucK

116. Fructose-1-phosphate kinase, EC 2.7.1.56
   ATP + D-Fructose 1-phosphate -> ADP + D-Fructose 1,6-bisphosphate + H+  (cytosol)
   Genes: fruK

117. D-galactose 1-phosphatase, EC 3.1.3.94
   Alpha-D-Galactose 1-phosphate + H2O -> D-Galactose + Phosphate  (periplasm)
   Genes: agp

118. Glycerol-2-phosphate phosphatase, EC 3.1.3.19
   Glycerol 2-phosphate + H2O -> Glycerol + Phosphate  (cytosol)
   Genes: suhB

119. Glycerol 2-phosphate phosphatase (periplasmic), EC 3.1.3.19
   Glycerol 2-phosphate + H2O -> Glycerol + Phosphate  (periplasm)
   Genes: aphA

120. Galactarate dehydratase, EC 4.2.1.42
   D-Galactarate -> 5-Dehydro-4-deoxy-D-glucarate + H2O  (cytosol)
   Genes: garD

121. 5-dehydro-4-deoxyglucarate aldolase, EC 4.1.2.20
   5-Dehydro-4-deoxy-D-glucarate -> 2-Hydroxy-3-oxopropanoate + Pyruvate  (cytosol)
   Genes: garL

122. Tartronate semialdehyde reductase, EC 1.1.1.60
   2-Hydroxy-3-oxopropanoate + H+ + NADH <-> (R)-Glycerate + NAD+  (cytosol)
   Genes: garR

123. Galactonate dehydratase, EC 4.2.1.140, 4.2.1.6
   D-Galactonate -> 2-Dehydro-3-deoxy-D-galactonate + H2O  (cytosol)
   Genes: dgoD

124. 2-dehydro-3-deoxygalactonokinase, EC 2.7.1.58, 2.7.1.178
   2-Dehydro-3-deoxy-D-galactonate + ATP -> 2-Dehydro-3-deoxy-D-galactonate 6-phosphate + ADP + H+  (cytosol)
   Genes: dgoK

125. Aldose-1-epimerase, EC 5.1.3.3
   Beta D-Galactose -> D-Galactose  (periplasm)
   Genes: galM

126. A-galactosidase (melibiose), EC 3.2.1.22
   H2O + Melibiose -> D-Galactose + D-Glucose  (cytosol)
   Genes: melA

127. Galactokinase, EC 2.7.1.6
   ATP + D-Galactose <-> ADP + Alpha-D-Galactose 1-phosphate + H+  (cytosol)
   Genes: wcaK or galK

128. Glucarate dehydratase, EC 4.2.1.40
   D-Glucarate -> 5-Dehydro-4-deoxy-D-glucarate + H2O  (cytosol)
   Genes: gudX or gudD

129. Galactitol-1-phosphate dehydrogenase, EC 1.1.1.251
   Galactitol 1-phosphate + NAD+ <-> H+ + NADH + D-Tagatose 6-phosphate  (cytosol)
   Genes: gatD

130. Phosphofructokinase, EC 2.7.1.11, 2.7.1.144, 2.7.1.56
   ATP + D-Tagatose 6-phosphate -> ADP + H+ + D-Tagatose 1,6-biphosphate  (cytosol)
   Genes: pfkA

131. Glucuronate isomerase (D-glucuronate), EC 5.3.1.12
   D-Glucuronate <-> D-Fructuronate  (cytosol)
   Genes: uxaC

132. Mannonate oxidoreductase, EC 1.1.1.57
   D-Mannonate + NAD+ <-> D-Fructuronate + H+ + NADH  (cytosol)
   Genes: uxuB

133. Glucuronate isomerase (D-galacturonate), EC 5.3.1.12
   D-Galacturonate <-> D-Tagaturonate  (cytosol)
   Genes: uxaC

134. Tagaturonate reductase, EC 1.1.1.58
   D-Altronate + NAD+ <-> H+ + NADH + D-Tagaturonate  (cytosol)
   Genes: uxaB

135. Glucuronate 1-phosphate phosphatase (periplasm)
   D-Glucuronate 1-phosphate + H2O -> D-Glucuronate + Phosphate  (periplasm)

136. Acetyl-CoA:hexanoate-CoA transferase, EC 2.8.3.8
   Acetyl-CoA + Hexanoate (n-C6:0) -> Acetate + Hexanoyl-CoA (n-C6:0CoA)  (cytosol)
   Genes: atoD and atoA

137. Hydroxypyruvate reductase (NADH), EC 1.1.1.26, 1.1.1.29, 1.1.1.81
   H+ + Hydroxypyruvate + NADH -> (R)-Glycerate + NAD+  (cytosol)
   Genes: ycdW or tiaE

138. Hydroxypyruvate reductase (NADPH), EC 1.1.1.79, 1.1.1.81
   H+ + Hydroxypyruvate + NADPH -> (R)-Glycerate + NADP+  (cytosol)
   Genes: ycdW or tiaE

139. B-galactosidase, EC 3.2.1.23, 3.2.1.108
   H2O + Lactose -> D-Galactose + D-Glucose  (cytosol)
   Genes: lacZ

140. B-galactosidase, EC 3.2.1.23, 3.2.1.108
   H2O + Lactose -> D-Galactose + D-Glucose  (periplasm)
   Genes: bglX

141. Malate decarboxylating oxidoreductase (decarboxylating), EC 1.1.1.83
   D-Malate + NAD+ -> CO2 + NADH + Pyruvate  (cytosol)
   Genes: yeaU

142. Lyxose isomerase, EC 5.3.1.-
   L-Lyxose -> L-Xylulose  (cytosol)
   Genes: rhaA

143. L-xylulokinase, EC 2.7.1.53
   ATP + L-Xylulose -> ADP + H+ + L-Xylulose 5-phosphate  (cytosol)
   Genes: araB or lyxK

144. D-mannonate hydrolyase, EC 4.2.1.8
   D-Mannonate -> 2-Dehydro-3-deoxy-D-gluconate + H2O  (cytosol)
   Genes: uxuA

145. 2-Oxobutanoate formate lyase, EC 2.3.1.54
   2-Oxobutanoate + CoA -> Formate + Propanoyl-CoA  (cytosol)
   Genes: ((pflA and pflB) and yfiD) or (pflA and pflB) or (pflA and tdcE)

146. Formyl-CoA Transferase, EC 2.8.3.16
   Formyl-CoA(4-) + Oxalate <-> Formate + Oxalyl-CoA  (cytosol)
   Genes: frc

147. Oxalyl-CoA decarboxylase, EC 4.1.1.8
   H+ + Oxalyl-CoA -> CO2 + Formyl-CoA(4-)  (cytosol)
   Genes: oxc

148. Phytase (periplasm)
   6 H2O + Myo-Inositol hexakisphosphate -> Myo-Inositol + 6 Phosphate  (periplasm)
   Genes: appA

149. Phosphoglycolate phosphatase, EC 3.1.3.18
   2-Phosphoglycolate + H2O -> Glycolate + Phosphate  (cytosol)
   Genes: gph

150. Glycolate oxidase
   Glycolate + Ubiquinone-8 -> Glyoxylate + Ubiquinol-8  (cytosol)
   Genes: glcD and glcF and glcE

151. Glycolate oxidase
   Glycolate + Menaquinone 8 -> Glyoxylate + Menaquinol 8  (cytosol)
   Genes: glcD and glcF and glcE

152. Glycolate oxidase
   2-Demethylmenaquinone 8 + Glycolate -> 2-Demethylmenaquinol 8 + Glyoxylate  (cytosol)
   Genes: glcD and glcF and glcE

153. Phenylpropanoate Dioxygenase, EC 1.14.12.19
   H+ + NADH + O2 + Phenylpropanoate -> Cis-3-(3-carboxyethyl)-3,5-cyclohexadiene-1,2-diol + NAD+  (cytosol)
   Genes: hcaE and hcaF and hcaC and hcaD

154. 2,3-dihydroxyphenylpropionate dehydrogenase, EC 1.3.1.87
   Cis-3-(3-carboxyethyl)-3,5-cyclohexadiene-1,2-diol + NAD+ -> 3-(2,3-Dihydroxyphenyl)propanoate + H+ + NADH  (cytosol)
   Genes: hcaB

155. Phosphomannomutase, EC 5.4.2.8
   D-Mannose 1-phosphate <-> D-Mannose 6-phosphate  (cytosol)
   Genes: cpsG

156. Mannose 6-phosphate phosphatase
   H2O + D-Mannose 6-phosphate -> D-Mannose + Phosphate  (cytosol)
   Genes: ybiV

157. Hexokinase (D-mannose:ATP), EC 2.7.1.1, 2.7.1.7
   ATP + D-Mannose -> ADP + H+ + D-Mannose 6-phosphate  (cytosol)

158. Phosphopentomutase 2 (deoxyribose), EC 5.4.2.7
   2-Deoxy-D-ribose 1-phosphate <-> 2-Deoxy-D-ribose 5-phosphate  (cytosol)
   Genes: deoB

159. Deoxyribose-phosphate aldolase, EC 4.1.2.4
   2-Deoxy-D-ribose 5-phosphate -> Acetaldehyde + Glyceraldehyde 3-phosphate  (cytosol)
   Genes: deoC

160. Ribose 1-phosphokinase
   ATP + Alpha-D-Ribose 1-phosphate -> ADP + H+ + D-Ribose 1,5-bisphosphate  (cytosol)

161. Ribose-1,5-bisphosphokinase, EC 2.7.4.23
   ATP + D-Ribose 1,5-bisphosphate -> ADP + 5-Phospho-alpha-D-ribose 1-diphosphate  (cytosol)
   Genes: phnN

162. Ribose 5-phosphate phosphatase
   H2O + Alpha-D-Ribose 5-phosphate -> Phosphate + D-Ribose  (periplasm)
   Genes: aphA

163. L-rhamnose isomerase, EC 5.3.1.14
   L-Rhamnose <-> L-Rhamnulose  (cytosol)
   Genes: rhaA

164. Rhamnulokinase, EC 2.7.1.5
   ATP + L-Rhamnulose -> ADP + H+ + L-Rhamnulose 1-phosphate  (cytosol)
   Genes: rhaB

165. L(+)-tartrate dehydratase, EC 4.2.1.32
   L-tartrate -> H2O + Oxaloacetate  (cytosol)
   Genes: ttdA and ttdB

166. Taurine dioxygenase, EC 1.14.11.17
   2-Oxoglutarate + O2 + Taurine -> Aminoacetaldehyde + CO2 + H+ + Sulfite + Succinate  (cytosol)
   Genes: tauD

167. Uridine hydrolase, EC 3.2.2.3
   H2O + Uridine -> D-Ribose + Uracil  (cytosol)
   Genes: rihB or rihA or rihC

168. Alpha,alpha-trehalase (periplasm), EC 3.2.1.28
   H2O + Trehalose -> 2 D-Glucose  (periplasm)
   Genes: treA

169. Xylose isomerase, EC 5.3.1.5
   D-Xylose <-> D-Xylulose  (cytosol)
   Genes: xylA

170. Xylulokinase, EC 2.7.1.17
   ATP + D-Xylulose -> ADP + H+ + D-Xylulose 5-phosphate  (cytosol)
   Genes: araB or xylB

171. D Tagatose 1 phosphate kinase
   ATP + D-Tagatose-1-phosphate -> ADP + H+ + D-Tagatose 1,6-biphosphate  (cytosol)
   Genes: pfkB

172. Arginine deiminase, EC 3.5.3.6
   L-Arginine + H2O -> L-Citrulline + Ammonium  (cytosol)
   Genes: ECIAI39_4725

173. Chitobiose-6-phosphate hydrolase
   Chitobiose-6-phosphate + H2O -> N-Acetyl-D-glucosamine 6-phosphate + N-Acetyl-D-glucosamine  (cytosol)
   Genes: chbF Closed in the default model.

174. Salicin hydrolase, EC 3.2.1.21
   H2O + Salicin -> 2-(Hydroxymethyl)phenol + D-Glucose  (cytosol)
   Genes: ECIAI39_1829

175. Galactosamine-6-phosphate isomerase
   N Acetyl D galactosamine 6 phosphate -> D-Tagatose 6-phosphate  (cytosol)
   Genes: agaI

176. Cellobiose hydrolase, EC 3.2.1.86
   Cellobiose 6 phosphate -> D-Glucose 6-phosphate + D-Glucose  (cytosol)
   Genes: ECIAI39_1829

177. Cellobiose hydrolase, EC 3.2.1.21, 3.2.1.74
   Cellobiose -> 2 D-Glucose  (cytosol)
   Genes: ECIAI39_1829

178. L-fucose isomerase, EC 5.3.1.3
   D Arabinose <-> D-Ribulose  (cytosol)
   Genes: fucI

179. Gamma-glutamyl-gamma aminobutyric acid dehydrogenase, EC 1.2.1.-
   Gamma-glutamyl-gamma-butyraldehyde + H2O + NADP+ <-> Gamma-glutamyl-gamma aminobutyric acid + 2 H+ + NADPH  (cytosol)
   Genes: puuC

180. Gamma-glutamyl-gamma-aminobutyric acid hydrolase, EC 3.5.1.94
   Gamma-glutamyl-gamma aminobutyric acid + H2O -> 4-Aminobutanoate + L-Glutamate  (cytosol)
   Genes: puuD

181. Gamma glutamyl putrescine synthase, EC 6.3.1.11
   ATP + L-Glutamate + Putrescine -> ADP + Gamma-glutamyl-putrescine + H+ + Phosphate  (cytosol)
   Genes: puuA

182. Gamma glutamyl putrescine oxidase
   Gamma-glutamyl-putrescine + H2O + O2 -> Gamma-glutamyl-gamma-butyraldehyde + Hydrogen peroxide + Ammonium  (cytosol)
   Genes: puuB